MNXR201729: reaction in the MetaNetX namespace

Reaction: diphosphate + (E)-caffeoyl-AMP = (E)-caffeate + H(+) + ATP
Mass and charge balanced.
Compounds:
- diphosphate (MNXM11; chebi:33019), HO7P2, charge -3, SMILES [H]OP(=O)([O-])OP(=O)([O-])[O-]
- (E)-caffeoyl-AMP (MNXM1377712; chebi:192349), C19H19N5O10P, charge -1, SMILES NC1=NC=NC2=C1N=CN2[C@@H]1O[C@H](COP(=O)([O-])OC(=O)/C=C/C2=CC=C(O)C(O)=C2)[C@@H](O)[C@H]1O
- (E)-caffeate (MNXM1370997; chebi:57770), C9H7O4, charge -1, SMILES O=C([O-])/C=C/C1=CC(O)=C(O)C=C1
- H(+) (MNXM1; mnx:PROTON), H, charge 1, SMILES [H+]
- ATP (MNXM3; chebi:30616), C10H12N5O13P3, charge -4, SMILES NC1=NC=NC2=C1N=CN2[C@@H]1O[C@H](COP(=O)([O-])OP(=O)([O-])OP(=O)([O-])[O-])[C@@H](O)[C@H]1O

The same reaction in each source database:
- Rhea 72431: (E)-caffeate + ATP + H(+) = (E)-caffeoyl-AMP + diphosphate
